Rhog (MGI:MGI:1928370)
Organism: Mus musculus
Type: Gene Ontology causal activity model

Annotated activities:
- Rhog has GTPase activity [sequence orthology: GO_REF:0000008]
- Rhog acts causally upstream of or within actin cytoskeleton organization [sequence orthology: GO_REF:0000008]
- Rhog acts causally upstream of or within Rho protein signal transduction [sequence orthology: GO_REF:0000008]
- Rhog acts causally upstream of or within regulation of ruffle assembly [direct assay: PMID 23372835]
- Rhog acts causally upstream of or within Rac protein signal transduction [sequence orthology: GO_REF:0000008]
- Rhog acts causally upstream of or within positive regulation of DNA-templated transcription [sequence orthology: GO_REF:0000008]
- Rhog has protein binding [physical interaction: PMID 8464478]
- Rhog has protein binding; input Arhgdig [physical interaction: PMID 8939998]